CMP phosphorylation

Organism: Escherichia coli K-12 MG1655
Source: EcoCyc 27.1

Identifier: PWY-7205
Pathway class: Pyrimidine Nucleotides Salvage
Part of: superpathway of pyrimidine ribonucleosides salvage
Linked pathways: CMP -> pyrimidine ribonucleosides salvage I

Summary:
General Background

The essential ribonucleoside triphosphates (UTP and CTP) can be synthesized either de novo (see superpathway of pyrimidine ribonucleotides de novo biosynthesis) or by utilizing free pyrimidine bases (uracil and cytosine) or their nucleosides (uridine and cytidine) by importing them from the environment. Both free bases and nucleosides can be imported into the cell by specialized transporters [PMID 8982282, 22616996, 22857534]. On the other hand, nucleotides (which are phosphorylated) can not be imported due to their negative charge, and thus can not be salvaged from the environment.

Any of the pyrimidine bases and pyrimidine nucleosides can in theory serve as a total source of pyrimidine for ribonucleoside triphosphates biosynthesis (and subsequently for deoxyribonucleoside triphosphates synthesis). It is well documented that yeast prefer to salvage nucleobases, while animals prefer the salvage of nucleosides.

About This Pathway

CTP is one of the building blocks of RNA. It is synthesized de novo from UTP (see UTP and CTP de novo biosynthesis).However, when CMP is available via salvage of cytidine nucleosides, it can be phosphorylated to CTP by the action of two kinases.

The first phosphorylation, from CMP to CDP, is catalyzed in prokaryotes by a dedicated (d)CMP kinase (EC 2.7.4.25) and in eukaryotes by the bifunctional UMP/CMP kinase (EC 2.7.4.14).

The second phophorylation, from CDP to CTP, is catalyzed in all organisms by the broad-substrate range nucleoside diphosphate kinase (EC 2.7.4.6).

Reactions in order:
1. ATP + CMP <=> ADP + CDP (EC 2.7.4.14, 2.7.4.25; RXN-11832)
   enzyme: CMP kinase, encoded by cmk (b0910); cofactors: Mg2+; Km GTP 640 µM, dATP 87 µM, UMP 930 µM, ADP 25 µM, CDP 52 µM, CMP 35 µM, ATP 38 µM; evidence: experimental, PMID 7836281, 8576266, 11827479, 17542990. Note: Both ADP and CDP are slightly inhibitory at concentrations above 0.3 mM [PMID 8576266].
2. CDP + ATP => CTP + ADP (EC 2.7.4.6; CDPKIN-RXN)
   enzyme: CDP kinase, encoded by adk (b0474); evidence: experimental, PMID 8650159
   enzyme: CDP kinase, encoded by ndk (b2518); evidence: experimental, PMID 214126

Genes (3): cmk, adk, ndk
